(+)-Linalool
KEGG compound C11389
Also called: (S)-(+)-Linalool; (3S)-Linalool

[Properties]
  Formula: C10H18O
  Exact mass: 154.1358
  Mol weight: 154.25

[Reactions]
  Geranyl diphosphate + H2O <=> (+)-Linalool + Diphosphate (R07631, EC 4.2.3.25)
  (+)-Linalool <=> Myrcene + H2O (R09702, EC 4.2.1.127)
  Geraniol <=> (+)-Linalool (R09708, EC 5.4.4.4)
  (+)-Linalool + [Reduced NADPH---hemoprotein reductase] + Oxygen <=> (6E)-8-Hydroxylinalool + [Oxidized NADPH---hemoprotein reductase] + H2O (R09922, EC 1.14.14.84)

[Pathways]
  Monoterpenoid biosynthesis (map00902)
  Biosynthesis of terpenoids and steroids (map01062)
  Biosynthesis of secondary metabolites (map01110)

[Classification]
  Lipids > PR  Prenol lipids > PR01 Isoprenoids > PR0102 C10 isoprenoids (monoterpenes) > PR010201 Acyclic monoterpenoids
  Phytochemical compounds > Terpenoids > Monoterpenoids (C10) > Linear monoterpenes

[Cross-references]
  CAS: 126-90-9
  PubChem: 13563
  KNApSAcK: C00010301
  NIKKAJI: J9.270C
